Fructose and mannose metabolism (KEGG pathway)

93 reactions in ModelSEED biochemistry, ordered through shared intermediates.

1. NAD + Sorbitol <=> NADH + H+ + D-Fructose
  D-Glucitol:NAD+ 2-oxidoreductase, rxn00634; EC 1.1.1.124, 1.1.1.138, 1.1.1.14, 1.1.1.15, 1.1.1.67, 1.1.99.11, 1.14.13.50, 2.5.1.18, 2.7.1.59, 3.2.1.14, 3.2.1.165, 4.1.3.3, 4.2.1.66, 5.1.3.8; dG'0 2.0 +/- 1.0 kcal/mol (openTECR)
2. ATP + D-Fructose <=> ADP + H+ + D-fructose-1-phosphate
  ATP:D-fructose 1-phosphotransferase, rxn00627; EC 2.7.1.3; dG'0 -5.2 +/- 1.5 kcal/mol (dGPredictor)
3. ATP + D-fructose-1-phosphate <=> ADP + H+ + D-fructose-1,6-bisphosphate
  ATP:D-fructose-1-phosphate 6-phosphotransferase, rxn01492; EC 2.7.1.56; dG'0 -3.8 +/- 1.5 kcal/mol (dGPredictor)
4. NADP + Sorbitol <=> NADPH + D-Glucose + H+
  D-Glucitol:NADP+ 1-oxidoreductase, rxn01310; EC 1.1.1.21; dG'0 1.7 +/- 1.5 kcal/mol (dGPredictor)
5. L-Rhamnose <=> L-Rhamnulose
  L-Rhamnose ketol-isomerase, rxn01761; EC 5.3.1.14; dG'0 -0.0 +/- 0.2 kcal/mol (openTECR)
6. ATP + L-Rhamnulose <=> ADP + H+ + L-Rhamnulose 1-phosphate
  ATP:L-rhamnulose 1-phosphotransferase, rxn02161; EC 2.7.1.5; dG'0 -3.1 +/- 1.5 kcal/mol (dGPredictor)
7. L-Rhamnulose 1-phosphate <=> Glycerone-phosphate + L-Lactaldehyde
  L-Rhamnulose-1-phosphate lactaldehyde-lyase, rxn01621; EC 4.1.2.19; dG'0 1.5 +/- 0.0 kcal/mol (openTECR)
8. Glyceraldehyde3-phosphate <=> Glycerone-phosphate
  D-glyceraldehyde-3-phosphate aldose-ketose-isomerase, rxn00747; EC 5.3.1.1; dG'0 -1.9 +/- 0.1 kcal/mol (openTECR)
9. L-Fuculose1-phosphate <=> Glycerone-phosphate + L-Lactaldehyde
  L-Fuculose-1-phosphate lactaldehyde-lyase, rxn01620; EC 4.1.2.17; dG'0 4.7 +/- 0.0 kcal/mol (openTECR)
10. 2-Dehydro-3-deoxy-L-rhamnonate <=> Pyruvate + L-Lactaldehyde
  R02261, rxn01619; EC 4.1.2.-, 4.1.2.53; dG'0 5.4 +/- 0.0 kcal/mol (openTECR)
11. L-Rhamnose <=> L-Rhamnofuranose
  R02438, rxn01762; dG'0 0.9 +/- 0.3 kcal/mol (eQuilibrator)
12. NAD + L-Rhamnofuranose <=> NADH + H+ + L-Rhamno-1,4-lactone
  L-Rhamnofuranose:NAD+ 1-oxidoreductase, rxn02770; EC 1.1.1.173; dG'0 -2.2 +/- 0.5 kcal/mol (eQuilibrator)
13. H2O + L-Rhamno-1,4-lactone => H+ + L-Rhamnonate
  L-rhamno-1,4-lactone lactonohydrolase, rxn02675; EC 3.1.1.65; dG'0 -5.9 +/- 0.6 kcal/mol (eQuilibrator)
14. L-Rhamnonate => H2O + 2-Dehydro-3-deoxy-L-rhamnonate
  L-Rhamnonate hydro-lyase, rxn02676; EC 4.2.1.90; dG'0 -8.6 +/- 0.3 kcal/mol (eQuilibrator)
15. H2O + ADP-mannose => AMP + 2 H+ + D-Mannose1-phosphate
  ADPmannose sugarphosphohydrolase, rxn01936; EC 3.6.1.21; dG'0 -2.8 +/- 0.0 kcal/mol (openTECR)
16. GDP + H+ + D-Mannose1-phosphate <=> Phosphate + GDP-mannose
  GDP:D-mannose-1-phosphate guanylyltransferase, rxn00640; EC 2.7.7.22; dG'0 3.5 +/- 1.5 kcal/mol (dGPredictor)
17. H2O + 2 NAD + GDP-mannose <=> 2 NADH + 3 H+ + GDP-D-mannuronate
  GDP-D-mannose:NAD+ 6-oxidoreductase, rxn00638; EC 1.1.1.132
18. FAD + Sorbitol <=> L-Sorbose + FADH2
  D-Sorbitol:(acceptor) 1-oxidoreductase, rxn02092; EC 1.1.99.21
19. L-Sorbose + Protein N-pros-phosphohistidine <=> L-Sorbose 1P + Protein histidine
  Protein-N(pai)-phosphohistidine:sugar N(pai)-phosphotransferase, rxn06578; EC 2.7.1.69
20. NADPH + H+ + L-Sorbose 1P <=> NADP + D-glucitol 6-phosphate
  R03234, rxn02313; EC 1.1.1.-; dG'0 -7.1 +/- 0.6 kcal/mol (eQuilibrator)
21. NAD + D-glucitol 6-phosphate <=> NADH + H+ + D-fructose-6-phosphate
  D-sorbitol-6-phosphate:NAD 2-oxidoreductase, rxn03886; EC 1.1.1.140; dG'0 -0.5 +/- 0.0 kcal/mol (openTECR)
22. ATP + D-fructose-6-phosphate <=> ADP + H+ + D-Fructose 2,6-bisphosphate
  ATP:D-fructose-6-phosphate 2-phosphotransferase, rxn01971; EC 2.7.1.105
23. H2O + D-Fructose 2,6-bisphosphate <=> Phosphate + beta-D-Fructose 2-phosphate
  D-Fructose-2,6-bisphosphate 6-phosphohydrolase, rxn01969; EC 3.1.3.54; dG'0 -3.3 +/- 1.5 kcal/mol (dGPredictor)
24. H2O + beta-D-Fructose 2-phosphate => Phosphate + D-Fructose
  D-Fructose 2-phosphate phosphatase, rxn00632; EC 3.1.3.-; dG'0 -8.3 +/- 0.6 kcal/mol (eQuilibrator)
25. D-Fructose + Protein N-pros-phosphohistidine <=> D-fructose-1-phosphate + Protein histidine
  Protein-N(pai)-phosphohistidine:sugar N(pai)-phosphotransferase, rxn06348; EC 2.7.1.69
26. D-fructose-1-phosphate <=> Glycerone-phosphate + D-Glyceraldehyde
  D-Fructose 1-phosphate D-glyceraldehyde-3-phosphate-lyase, rxn01870; EC 4.1.2.13; dG'0 7.3 +/- 0.4 kcal/mol (openTECR)
27. ATP + D-Glyceraldehyde <=> ADP + H+ + Glyceraldehyde3-phosphate
  ATP:D-glyceraldehyde 3-phosphotransferase, rxn00780; EC 2.7.1.28; dG'0 -3.6 +/- 1.5 kcal/mol (dGPredictor)
28. beta-D-Fructose 1,6-bisphosphate <=> Glycerone-phosphate + Glyceraldehyde3-phosphate
  beta-D-fructose-1,6-bisphosphate D-glyceraldehyde-3-phosphate-lyase (glycerone-phosphate-forming), rxn15116; EC 4.1.2.13; dG'0 5.6 +/- 0.5 kcal/mol (openTECR)
29. ATP + L-Fucose <=> ADP + H+ + L-Fucose 1-phosphate
  ATP:6-deoxy-L-galactose 1-phosphotransferase, rxn02262; EC 2.7.1.52; dG'0 -1.2 +/- 0.6 kcal/mol (eQuilibrator)
30. GTP + H+ + L-Fucose 1-phosphate <=> PPi + GDP-L-fucose
  GTP:beta-L-fucose-1-phosphate guanylyltransferase, rxn01431; EC 2.7.7.30; dG'0 -0.5 +/- 0.6 kcal/mol (eQuilibrator)
31. NADP + GDP-L-fucose <=> NADPH + H+ + GDP-4-dehydro-D-rhamnose
  GDP-L-fucose:NADP+ 4-oxidoreductase (3,5-epimerizing), rxn03962; EC 1.1.1.271
32. NAD + GDP-6-deoxy-D-talose <=> NADH + H+ + GDP-4-dehydro-D-rhamnose
  GDP-6-deoxy-D-talose:NAD+ 4-oxidoreductase, rxn02437; EC 1.1.1.135
33. NAD + GDP-D-rhamnose <=> NADH + H+ + GDP-4-dehydro-D-rhamnose
  GDP-6-deoxy-D-mannose:NAD+ 4-oxidoreductase, rxn02438; EC 1.1.1.187, 1.1.1.281
34. NADP + GDP-6-deoxy-D-talose <=> NADPH + H+ + GDP-4-dehydro-D-rhamnose
  GDP-6-deoxy-D-talose:NADP+ 4-oxidoreductase, rxn02439; EC 1.1.1.135
35. NADP + GDP-D-rhamnose <=> NADPH + H+ + GDP-4-dehydro-D-rhamnose
  GDP-6-deoxy-D-mannose:NADP+ 4-oxidoreductase, rxn02440; EC 1.1.1.187, 1.1.1.281
36. L-Fucose <=> L-Fuculose
  L-fucose aldose-ketose-isomerase, rxn02263; EC 5.3.1.25, 5.3.1.3; dG'0 1.3 +/- 0.0 kcal/mol (openTECR)
37. ATP + L-Fuculose <=> ADP + H+ + L-Fuculose1-phosphate
  ATP:L-fuculose 1-phosphotransferase, rxn02319; EC 2.7.1.51; dG'0 -3.1 +/- 1.5 kcal/mol (dGPredictor)
38. ATP + D-Allose <=> ADP + H+ + D-Allose 6-phosphate
  ATP:D-allose 6-phosphotransferase, rxn02552; EC 2.7.1.55; dG'0 0.5 +/- 0.5 kcal/mol (eQuilibrator)
39. D-Allose 6-phosphate <=> Allulose 6-phosphate
  D-allose-6-phosphate aldose-ketose-isomerase, rxn08113; EC 5.3.1.-; dG'0 -0.5 +/- 0.1 kcal/mol (eQuilibrator)
40. Allulose 6-phosphate <=> D-fructose-6-phosphate
  D-allulose-6-phosphate 3-epimerase, rxn08118; EC 5.1.3.-; dG'0 -2.4 +/- 0.4 kcal/mol (eQuilibrator)
41. GDP => GDP-mannose
  GDPmannose:mannan 1,4-beta-D-mannosyltransferase, rxn05907; EC 2.4.1.-, 2.4.1.32; dG'0 -59.7 +/- 1.8 kcal/mol (dGPredictor)
42. H2O + GDP-mannose => 2 H+ + GMP + D-Mannose1-phosphate
  GDP-mannose mannophosphohydrolase, rxn00639; EC 3.6.1.-, 3.6.1.21; dG'0 -10.1 +/- 1.6 kcal/mol (dGPredictor)
43. GTP + H+ + D-Mannose1-phosphate <=> PPi + GDP-mannose
  GTP:alpha-D-mannose-1-phosphate guanylyltransferase, rxn00641; EC 2.7.7.13; dG'0 -0.6 +/- 0.0 kcal/mol (openTECR)
44. GDP-mannose => H2O + GDP-4-dehydro-D-rhamnose
  GDP-mannose 4,6-hydro-lyase (GDP-4-dehydro-6-deoxy-D-mannose-forming), rxn00642; EC 4.2.1.47
45. H2O => D-Mannose
  (1->2)-(1->3)-alpha-D-mannan mannohydrolase, rxn05973; EC 3.2.1.137, 3.2.1.163, 3.2.1.77; dG'0 -67.4 +/- 1.6 kcal/mol (dGPredictor)
46. D-Mannose <=> D-Fructose
  D-mannose aldose-ketose-isomerase, rxn00636; EC 5.3.1.7; dG'0 -0.6 +/- 0.1 kcal/mol (openTECR)
47. ATP + D-Fructose <=> ADP + H+ + beta-D-Fructose 6-phosphate
  ATP:D-fructose 6-phosphotransferase, rxn15081; EC 2.7.1.1, 2.7.1.4; dG'0 -2.1 +/- 0.4 kcal/mol (eQuilibrator)
48. PPi + beta-D-Fructose 6-phosphate <=> Phosphate + H+ + beta-D-Fructose 1,6-bisphosphate
  diphosphate:beta-D-fructose-6-phosphate 1-phosphotransferase, rxn15298; EC 2.7.1.90; dG'0 3.0 +/- 0.0 kcal/mol (openTECR)
49. H2O + beta-D-Fructose 1,6-bisphosphate <=> Phosphate + beta-D-Fructose 6-phosphate
  beta-D-Fructose 1,6-bisphosphate 1-phosphohydrolase, rxn15494; EC 3.1.3.11; dG'0 -2.7 +/- 1.1 kcal/mol (openTECR)
50. ATP + beta-D-Fructose 6-phosphate <=> ADP + H+ + beta-D-Fructose 1,6-bisphosphate
  ATP:D-fructose-6-phosphate 1-phosphotransferase, rxn15493; EC 2.7.1.11; dG'0 -4.7 +/- 0.7 kcal/mol (openTECR)
51. ATP + D-fructose-1-phosphate <=> ADP + H+ + beta-D-Fructose 1,6-bisphosphate
  ATP:D-fructose-1-phosphate 6-phosphotransferase, rxn33698; EC 2.7.1.56; dG'0 -3.1 +/- 0.7 kcal/mol (eQuilibrator)
52. GDP => GDP-D-mannuronate
  GDP-D-mannuronate:alginate D-mannuronyltransferase, rxn06318; EC 2.4.1.33
53. Sorbitol + Protein N-pros-phosphohistidine <=> D-glucitol 6-phosphate + Protein histidine
  Protein-N(pai)-phosphohistidine:sugar N(pai)-phosphotransferase, rxn06983; EC 2.7.1.69
54. NAD + D-glucitol 6-phosphate <=> NADH + H+ + beta-D-Fructose 6-phosphate
  D-Mannitol-1-phosphate:NAD+ 5-oxidoreductase, rxn15354; EC 1.1.1.140; dG'0 0.1 +/- 1.7 kcal/mol (openTECR)
55. ATP + beta-D-Fructose 6-phosphate <=> ADP + H+ + D-Fructose 2,6-bisphosphate
  ATP:D-fructose-6-phosphate 2-phosphotransferase, rxn39359; EC 2.7.1.105; dG'0 -0.1 +/- 0.6 kcal/mol (eQuilibrator)
56. H2O + D-Fructose 2,6-bisphosphate => Phosphate + beta-D-Fructose 6-phosphate
  D-Fructose-2,6-bisphosphate 2-phosphohydrolase, rxn15361; EC 3.1.3.46, 3.1.3.46-; dG'0 -6.2 +/- 0.6 kcal/mol (eQuilibrator)
57. D-mannose-6-phosphate <=> beta-D-Fructose 6-phosphate
  D-mannose-6-phosphate aldose-ketose-isomerase, rxn15270; EC 5.3.1.8; dG'0 0.7 +/- 0.3 kcal/mol (openTECR)
58. Allulose 6-phosphate <=> beta-D-Fructose 6-phosphate
  D-allulose-6-phosphate 3-epimerase, rxn15899; EC 5.1.3.-; dG'0 -1.1 +/- 0.2 kcal/mol (eQuilibrator)
59. Alginate <=> Oligouronide with 4-deoxy-alpha-L-erythro-hex-4-enopyranuronosyl group
  Poly(beta-D-1,4-mannuronide) lyase, rxn11993; EC 4.2.2.11, 4.2.2.3
60. NAD + L-Fucose <=> NADH + H+ + L-Fucono-1,5-lactone
  L-fucose:NAD+ 1-oxidoreductase, rxn14044; EC 1.1.1.122; dG'0 -2.3 +/- 0.6 kcal/mol (eQuilibrator)
61. H2O + L-Fucono-1,5-lactone <=> H+ + L-Fuconate
  unnamed reaction, rxn40431; dG'0 -4.3 +/- 0.6 kcal/mol (eQuilibrator)
62. L-Fuconate => H2O + 2-Dehydro-3-deoxy-L-fuconate
  L-Fuconate hydro-lyase, rxn02617; EC 4.2.1.68; dG'0 -8.6 +/- 0.3 kcal/mol (eQuilibrator)
63. NAD + 2-Dehydro-3-deoxy-L-fuconate <=> NADH + H+ + L-2,4-diketo-3-deoxyrhamnonate
  unnamed reaction, rxn40432; dG'0 6.3 +/- 0.3 kcal/mol (eQuilibrator)
64. H2O + L-2,4-diketo-3-deoxyrhamnonate => Pyruvate + H+ + L-Lactate
  L-2,4-diketo-3-deoxyrhamnoate hydrolase, rxn22386; dG'0 -12.7 +/- 0.6 kcal/mol (eQuilibrator)
65. H2O + Levan <=> D-Fructose
  beta-D-Fructan fructohydrolase, rxn15088; EC 3.2.1.80
66. NAD + D-Mannitol <=> NADH + H+ + D-Fructose
  D-Mannitol:NAD+ 2-oxidoreductase, rxn00629; EC 1.1.1.11, 1.1.1.124, 1.1.1.138, 1.1.1.67, 1.1.99.11, 1.14.13.50, 2.5.1.18, 2.7.1.59, 3.2.1.14, 3.2.1.165, 4.1.3.3, 4.2.1.66, 5.1.3.8; dG'0 1.6 +/- 1.0 kcal/mol (openTECR)
67. NADP + D-Mannitol <=> NADPH + H+ + D-Fructose
  D-Mannitol:NADP+ 2-oxidoreductase, rxn00630; EC 1.1.1.124, 1.1.1.138, 1.1.99.11, 1.14.13.50, 2.5.1.18, 2.7.1.59, 3.2.1.14, 3.2.1.165, 4.1.3.3, 4.2.1.66, 5.1.3.8; dG'0 1.5 +/- 0.0 kcal/mol (openTECR)
68. alpha-D-Mannose <=> D-Fructose
  D-mannose aldose-ketose-isomerase, rxn15085; EC 5.3.1.7; dG'0 -0.1 +/- 0.2 kcal/mol (openTECR)
69. beta-D-Mannose <=> D-Fructose
  D-mannose aldose-ketose-isomerase, rxn15086; EC 5.3.1.7; dG'0 -0.1 +/- 0.2 kcal/mol (openTECR)
70. alpha-D-Glucose <=> D-Fructose
  alpha-D-Glucose aldose-ketose-isomerase, rxn15087; EC 5.3.1.5; dG'0 -0.1 +/- 0.2 kcal/mol (openTECR)
71. H2O + 1,4-beta-D-Mannan <=> 2 D-Mannose
  beta-D-mannan hydrolases, rxn15182; EC 3.2.1.25, 3.2.1.78
72. ATP + D-Mannose <=> ADP + H+ + D-mannose-6-phosphate
  ATP:D-mannose 6-phosphotransferase, rxn00975; EC 2.7.1.1, 2.7.1.7; dG'0 -3.3 +/- 0.3 kcal/mol (openTECR)
73. D-mannose-6-phosphate <=> D-Mannose1-phosphate
  D-mannose 6-phosphate 1,6-phosphomutase, rxn01329; EC 5.4.2.8; dG'0 1.3 +/- 0.9 kcal/mol (openTECR)
74. H2O + 1,4-beta-D-Mannan <=> 2 alpha-D-Mannose
  beta-D-mannan hydrolases, rxn15183; EC 3.2.1.25
75. ATP + alpha-D-Mannose <=> ADP + H+ + D-mannose-6-phosphate
  ATP:D-mannose 6-phosphotransferase, rxn15173; EC 2.7.1.1; dG'0 -3.3 +/- 0.3 kcal/mol (openTECR)
76. ATP + beta-D-Mannose <=> ADP + H+ + D-mannose-6-phosphate
  ATP:D-mannose 6-phosphotransferase, rxn15174; EC 2.7.1.1; dG'0 -3.3 +/- 0.3 kcal/mol (openTECR)
77. H2O + 1,4-beta-D-Mannan <=> 2 beta-D-Mannose
  beta-D-mannan hydrolases, rxn15184; EC 3.2.1.25
78. beta-D-Mannose + Protein N-pros-phosphohistidine <=> D-mannose-6-phosphate + Protein histidine
  Protein-N(pai)-phosphohistidine:sugar N(pai)-phosphotransferase, rxn15351; EC 2.7.1.69
79. beta-L-Rhamnose <=> L-Rhamnulose
  L-Rhamnose ketol-isomerase, rxn15337; EC 5.3.1.14; dG'0 0.2 +/- 0.6 kcal/mol (openTECR)
80. alpha-L-Rhamnose <=> L-Rhamnulose
  L-Rhamnose ketol-isomerase, rxn15338; EC 5.3.1.14; dG'0 0.2 +/- 0.6 kcal/mol (openTECR)
81. beta-L-Rhamnose <=> L-Rhamnofuranose
  R02438, rxn15339; dG'0 1.6 +/- 0.2 kcal/mol (eQuilibrator)
82. alpha-L-Rhamnose <=> L-Rhamnofuranose
  R02438, rxn15340; dG'0 1.6 +/- 0.2 kcal/mol (eQuilibrator)
83. NADP + Sorbitol <=> NADPH + H+ + alpha-D-Glucose
  D-Glucitol:NADP+ 1-oxidoreductase, rxn34768; dG'0 4.3 +/- 0.4 kcal/mol (eQuilibrator)
84. H2O => alpha-D-Mannose
  (1->2)-(1->3)-alpha-D-mannan mannohydrolase, rxn35562; EC 3.2.1.137
85. Protein N-pros-phosphohistidine + alpha-D-Mannose <=> D-mannose-6-phosphate + Protein histidine
  Protein-N(pai)-phosphohistidine:sugar N(pai)-phosphotransferase, rxn15350; EC 2.7.1.69
86. H2O => beta-D-Mannose
  (1->2)-(1->3)-alpha-D-mannan mannohydrolase, rxn35563; EC 3.2.1.137
87. 2 Cytochrome c3+ + D-Mannitol <=> D-Fructose + 2 Cytochrome c2+
  D-Mannitol:ferricytochrome-c 2-oxidoreductase, rxn00626; EC 1.1.2.2
88. H2O + D-mannitol, 1-(dihydrogenphosphate) => Phosphate + D-Mannitol
  D-Mannitol-1-phosphate phosphohydrolase, rxn01560; EC 3.1.3.22; dG'0 -3.5 +/- 1.5 kcal/mol (dGPredictor)
89. D-Mannitol + Protein N-pros-phosphohistidine <=> Protein histidine + D-mannitol, 1-(dihydrogenphosphate)
  Protein-N(pai)-phosphohistidine:sugar N(pai)-phosphotransferase, rxn06224; EC 2.7.1.69
90. GDP-mannose + 3-Phosphoglycerate <=> GDP + H+ + 2-(alpha-D-Mannosyl)-3-phosphoglycerate
  GDP-mannose:3-phosphoglycerate 3-a-D-mannosyltransferase, rxn04021; EC 2.4.1.217
91. H2O + 2-(alpha-D-Mannosyl)-3-phosphoglycerate => Phosphate + alpha-Mannosylglycerate
  alpha-D-mannosyl-3-phosphoglycerate phosphohydrolase, rxn04037; EC 3.1.3.70; dG'0 -2.9 +/- 0.3 kcal/mol (eQuilibrator)
92. D-Mannose + Protein N-pros-phosphohistidine <=> D-mannose-6-phosphate + Protein histidine
  Protein-N(pai)-phosphohistidine:sugar N(pai)-phosphotransferase, rxn06201; EC 2.7.1.69
93. GDP-mannose <=> GDP + Mannan
  R00887, rxn15089; EC 2.4.1.-